Amy2a5 (MGI:MGI:88020)
Organism: Mus musculus
Type: Gene Ontology causal activity model

Annotated activities:
- Amy2a5 has amylase activity [direct assay: PMID 6163812]
Other statements:
- Amy2a5 (located in extracellular region) [direct assay: PMID 6163812]